One subsystem of Casini2022 - Methanothermobacter marburgensis Marburg (BioModels MODEL2211290003), a genome-scale metabolic model of Methanothermobacter marburgensis str. Marburg: 1 reaction and 2 genes.

1. CarAB: Carbamoyl-phosphate synthase, EC 6.3.5.5
   2 ATP + L-Glutamine + Bicarbonate + water => 2 ADP + Phosphate + L-Glutamate + Carbamoyl phosphate + 2 Intracellular proton, H+_c  (cytosol)
   Genes: ISG34_06815 and ISG34_06820

Genes: ISG34_06815, ISG34_06820

Subsystem: Methanogenesis: NiFe center synthesis, Arginine Biosynthesis, Pyrimidine Biosynthesis